Organism: Saccharomyces cerevisiae S288C
Source: CYC2008 curated catalogue

Subunits:
BFA1
BUB2

Method: Affinity Capture-Western
References: PMID 11493673

Complex: Bub2p/Bfa1p complex